A compound

## Properties
Formula: C27H46O3
Exact mass: 418.3447
Mol weight: 418.65

## Reactions
this compound + 2 Oxygen + 4 H+ + 4 Reduced adrenal ferredoxin <=> 17alpha-Hydroxypregnenolone + 4-Methylpentanal + 3 H2O + 4 Oxidized adrenal ferredoxin (R04676, EC 1.14.15.6)
20alpha-Hydroxycholesterol + [Reduced NADPH---hemoprotein reductase] + Oxygen <=> this compound + [Oxidized NADPH---hemoprotein reductase] + H2O (R04853, EC 1.14.14.19)

## Pathways
Steroid hormone biosynthesis (map00140)

## Classification
Lipids > ST  Sterol lipids > ST01 Sterols > ST0101 Cholesterol and derivatives
Lipids > ST  Sterol lipids > ST04 Bile acids and derivatives > ST0403 C27 bile acids, alcohols, and derivatives

Name of this compound: 17alpha,20alpha-Dihydroxycholesterol
KEGG compound C05499

## Cross-references
PubChem: 7852
LIPIDMAPS: LMST04030176
NIKKAJI: J2.756.020B
